Organism: Rickettsia parkeri

Sub-pathway: isocitrate from oxaloacetate
Step 1 of 2: Citrate synthase, gene gltA, UniProt Q59759, EC 2.3.3.16
  oxaloacetate + acetyl-CoA + H2O = citrate + CoA + H(+) [RHEA:16845]

Pathway: tricarboxylic acid cycle (carbohydrate metabolism) in Rickettsia parkeri.
